Complex: ITGAV-ITGB6 complex
Species: Homo sapiens
Database: CORUM
Description: Cells expressing alpha(v)beta6 attach, but less avidly, do not spread, and completely fail to proliferate.
Synonyms: alphaV-beta6 integrin complex
Functions: protein binding; cell adhesion; integrin complex
Cell line: SW480 cells
Purification: coimmunoprecipitation
Reference: PMID 8798654

Subunits (2):
- ITGAV (integrin subunit alpha V): Integrin alpha-V
- ITGB6 (integrin subunit beta 6): Integrin beta-6
